ZDB-PUB-190308-12 dicer and neural crest cells
GO-CAM causal activity model. Organism: Danio rerio.
Gene products: dicer1

Activities:
1. activity of dicer1 [mutant phenotype: PMID 30840854]
   is causally upstream of melanocyte differentiation [mutant phenotype: PMID 30840854]

2. activity of dicer1 [mutant phenotype: PMID 30840854]
   is causally upstream of neural crest cell development [mutant phenotype: PMID 30840854]

3. activity of dicer1 [mutant phenotype: PMID 30840854]
   is causally upstream of cranial skeletal system development [mutant phenotype: PMID 30840854]
Other statements:
- cranial skeletal system development
- dicer1
- melanocyte differentiation
- molecular_function
- neural crest cell development